# Pcdhga12
Organism: Mus musculus

Receptors in cell-cell communication lists:
Pcdhga12: listed by CellChatDB v2, ConnectomeDB2025; PCDH signalling; cell-cell contact; PMID 35253643, 32694982, 25171406